Established biosynthetic pathway for spinosyn A (1)
Chemoenzymatic Synthesis of Spinosyn A. Hak Joong Kim, et al. Angew Chem Int Ed Engl. ;53(49):13553-13557. PMC4266379, S1
